PPP1R8: pathway-derived functional interactions
Reactome functional interaction network. Organism: Homo sapiens.

- PPP1R8 is acted on by [catalysis, same complex, shared input] DDX5, DHX9, FUS, GTF2F1, GTF2F2, HNRNPA1, HNRNPA2B1, HNRNPA3, HNRNPC, HNRNPD, HNRNPF, HNRNPH1, HNRNPH2, HNRNPK, HNRNPL, HNRNPM, HNRNPR, HNRNPU, HTATSF1, NCBP1, NCBP2, PCBP1, PCBP2, POLR2A, POLR2B, POLR2C, POLR2D, POLR2E, POLR2F, POLR2G, POLR2H, POLR2I, POLR2J, POLR2K, POLR2L, PRPF40A, PTBP1, RBM10, RBM25, RBM39, RBMX, SNRNP70, SNRPA, SNRPB, SNRPC, SNRPD1, SNRPD2, SNRPD3, SNRPE, SNRPF, SNRPG, SRRM2, SRRT, SRSF1, SRSF10, SRSF11, SRSF12, SRSF2, SRSF3, SRSF4, SRSF5, SRSF6, SRSF7, SRSF8, SRSF9, SUGP1, TRA2B, U2AF1, U2AF1L4, U2AF2, YBX1.
- PPP1R8 is acted on by [catalysis, shared input] LUC7L3, RBM7, SF1.
- PPP1R8 is functionally linked, without direction, to [same complex, shared input] CCAR1, CDC40, CHERP, DDX42, DDX46, DHX15, DNAJC8, PHF5A, PUF60, RBM17, RBM5, SF3A1, SF3A2, SF3A3, SF3B1, SF3B2, SF3B3, SF3B4, SF3B5, SF3B6, SMNDC1, SNRPA1, SNRPB2, SNRPN, TCERG1, U2SURP.
- PPP1R8 is functionally linked, without direction, to [shared input] ALYREF, DDX23, DDX39B, EFTUD2, IK, LSM2, LSM3, LSM4, LSM5, LSM6, LSM7, LSM8, MTREX, PPIH, PRP4K, PRPF3, PRPF31, PRPF4, PRPF6, PRPF8, RBM42, SART1, SMU1, SNRNP200, SNRNP27, SNRNP40, SNU13, SRRM1, TXNL4A, USP39.